Tetrahydrofolate interconversion 1a (Mouse)
Organism: Mus musculus
Type: Gene Ontology causal activity model
Sourced from:gomodel:R-HSA-196757

Steps, upstream to downstream:
1. dihydrofolate reductase activity, enabled by Dhfr [PMID 360074]
   occurs in: nucleus [PMID 19513116]
   part of: tetrahydrofolate interconversion (happens during S phase) [PMID 360074]
   provides input for step 3 (Shmt1 glycine hydroxymethyltransferase activity) [PMID 19513116, PMID 360074]; step 2 (Shmt2 glycine hydroxymethyltransferase activity) [PMID 19513116, PMID 360074]
2. glycine hydroxymethyltransferase activity, enabled by Shmt2 [PMID 19513116]
   occurs in: nucleus [PMID 19513116]
   part of: tetrahydrofolate interconversion (happens during S phase) [PMID 19513116]
   provides input for step 4 (Tyms thymidylate synthase activity) [PMID 19513116, PMID 22057276]
3. glycine hydroxymethyltransferase activity, enabled by Shmt1 [PMID 19513116]
   occurs in: nucleus
   part of: tetrahydrofolate interconversion (happens during S phase) [PMID 19513116]
   provides input for step 4 (Tyms thymidylate synthase activity) [PMID 19513116, PMID 22057276]
4. thymidylate synthase activity, enabled by Tyms [PMID 22057276]
   occurs in: nucleus [PMID 19513116]
   part of: tetrahydrofolate interconversion (happens during S phase) [PMID 22057276]
   provides input for step 1 (Dhfr dihydrofolate reductase activity) [PMID 22057276, PMID 360074]

Gene products: Dhfr, Shmt1, Shmt2, Tyms